A KEGG ortholog group

Functional classification
- KEGG Orthology (KO) > Brite Hierarchies > Protein families: signaling and cellular processes > Secretion system
- Secretion system > Type III secretion system > Type III secretion related proteins

The ortholog described above: type III secretion protein Y
KEGG ortholog K04060
Symbol: yscY, sctY

Genes in model organisms
- Pseudomonas aeruginosa PAO1: PA1702
